Reaction: Triacylglycerol (18:1(9Z)/16:0/16:0) (MNXM1094214) + 1-hexadecanoyl-sn-glycero-3-phosphoethanolamine (MNXM32511) = 1,2-Diacyl-sn-glycerol (1-(9Z)-octadecenoyl,2-hexadecanoyl, 18:1(9Z)/16:0) (MNXM146745) + 1,2-dihexadecanoyl-sn-glycero-3-phosphoethanolamine (MNXM32178)
Not balanced or not checked.

The same reaction in each source database:
- BiGG: 1-Acyl-sn-glycero-3-phosphoethanolamine (n-C16:0) + Triacylglycerol (18:1(9Z)/16:0/16:0) = Phosphatidylethanolamine (dihexadecanoyl, n-C16:0) + 1,2-Diacyl-sn-glycerol (1-(9Z)-octadecenoyl,2-hexadecanoyl, 18:1(9Z)/16:0)

Names: Phospholipid: diacylglycerol acyltransferase (18:1(9Z)/16:0/16:0)

Source identifiers: BiGG PLDAGAT_OLE_PALM_PALM_PE_10_c
MetaNetX MNXR161860
